9-Fluoro-16alpha-hydroxyandrost-4-ene-3,11,17-trione
KEGG compound C15105

Properties
Formula: C19H23FO4
Exact mass: 334.158
Mol weight: 334.3819

Cross-references
PubChem: 17396102
ChEBI: 79624
NIKKAJI: J2.792.889G
